DAZAP1 facilitates the alternative splicing of KITLG to promote multiple myeloma cell proliferation via ERK signaling pathway
DAZAP1 facilitates the alternative splicing of KITLG to promote multiple myeloma cell proliferation via ERK signaling pathway. Yanyan Zhou, et al. Aging (Albany NY). 2022 Oct 15;14(19):7972-7985. PMC9596219, F7

Schematic depiction illustrates that DAZAP1 promotes MM cell proliferation through alternative splicing of KITLG.

Candidate Homo sapiens genes, from OCR of the figure and alias matching: KITLG, SAMD9L, DAZAP1
